A drug

## Properties
Formula: C22H34O2
Exact mass: 330.2559
Mol weight: 330.50

## Efficacy
Antihyperlipidemic, Platelet aggregation inhibitor

## Diseases
Hypertriglyceridemia

## Class
Hypolipidemic agent
DG01946  Hypolipidemic agent
Blood modifier agent
DG01950  Antithrombotic agent
DG01712  Antiplatelet agent

The drug described above: Icosapent ethyl (USAN)
KEGG drug D01892
Also called: Ethyl icosapentate (JP19); Epadel S (TN); Vascepa (TN)

## Classification
USP drug classification > Cardiovascular Agents > Dyslipidemics, Other > Icosapent Ethyl
Therapeutic category of drugs in Japan > 2  Agents affecting individual organs > 21  Cardiovascular agents > 218  Hyperlipidemia agents > 2189  Others
Therapeutic category of drugs in Japan > 3  Agents affecting metabolism > 33  Blood and body fluid agents > 339  Miscellaneous > 3399  Others
Classification of Japanese OTC drugs > Agents for circulatory system and blood > 25 Other drugs for circulatory system and blood
Classification of Japanese OTC drugs > Other (not belonging to any other category) > 85 Other (not belonging to any other category)
Risk category of Japanese OTC drugs > First-class OTC drugs > Inorganic and organic chemicals > Ethyl icosapentate
Drug groups > Hypolipidemic agent > DG01946  Hypolipidemic agent
Drug groups > Blood modifier agent > DG01950  Antithrombotic agent > DG01712  Antiplatelet agent
Drug classes > Cardiovascular agent > DG01946  Hypolipidemic agent
Drugs listed in the Japanese Pharmacopoeia > Chemicals
New drug approvals in Europe [br08329.html] > European public assessment reports (EPAR) authorised medicine
Rx-to-OTC switch list in Japan [br08314.html]

## Comment
Treatment of hypertriglyceridemia
Same as: C16184
Therapeutic category: 2189 3399
Product: D01892<JP/US>
Product (mixture): D05255<JP/US>

## Cross-references
CAS: 86227-47-6
PubChem: 7848954
ChEBI: 31570 84883
LigandBox: D01892
J-GLOBAL: J391.913G
